PTPN2 (Homo sapiens): relations recorded in PhosphoSitePlus

PTPN2 has its phosphorylation controlled by CDK1 [PMID 15030318]; CDK2 [PMID 15030318].